# DTX3L
Organism: Homo sapiens

Complexes listed under this subunit:
- DTX3L x4 [PDB; PDB:3pg6, PDB:8r79]
- DTX3L-PARP9 complex: PARP9, DTX3L [CORUM, hu.MAP2, hu.MAP3; PMID 26479788]